chymosin
KEGG ortholog K01378
Symbol: CYM
EC: 3.4.23.4

[Functional classification]
KEGG Orthology (KO) > Brite Hierarchies > Protein families: metabolism > Peptidases and inhibitors
Enzymes > 3. Hydrolases > 3.4  Acting on peptide bonds (peptidases) > 3.4.23  Aspartic endopeptidases > 3.4.23.4  chymosin
Peptidases and inhibitors > Aspartic peptidases > Family A1: pepsin family

[Genes in model organisms]
Mus musculus (house mouse): Cym
Rattus norvegicus (rat): Cym

[References]
Chang WJ and Takahashi K. The structure and function of acid proteases. III. Isolation and characterization of the active-site peptides from bovine rennin. J Biochem 76:467-74 (1974) PMID:4612029
Watanuki K and Yasugi S. Analysis of transcription regulatory regions of embryonic chicken pepsinogen (ECPg) gene. Dev Dyn 228:51-8 (2003) doi:10.1002/dvdy.10347
